slc6a4b (ZFIN:ZDB-GENE-060314-2)
Organism: Danio rerio
Type: Gene Ontology causal activity model

Annotated activities:
- slc6a4b has serotonin:sodium:chloride symporter activity [sequence similarity: PMID 16498236]